microRNA: hsa-miR-1254
Species: Homo sapiens
Database: DIANA-TarBase

Experimentally supported targets (29):
POLH, SGPL1, EP400, NCK2, ACTB, KNOP1, THOC7, IQGAP1, CCL22, CLIP1, CPEB2, GRIN3B, CMTM6, SRCAP, UBXN7, TET2, FBN1, IFIT1, UQCRC1, SRGN, SLC34A1, CHD7, ZFP36, PBXIP1, MDC1,
SLFN5, RBM12B, RACGAP1, C2orf72
